Myoclonic Astatic Epilepsy
Organism: Homo sapiens
Source: DisGeNet, disease

Members (10):
CHD2, PMP22, POMC, RAPGEF2, SAMD12, SCN1A, SCN9A, SLC6A1, STXBP1, TNRC6A